Organism: Caenorhabditis elegans

Sub-pathway: alpha-D-mannose 1-phosphate from D-fructose 6-phosphate
Step 1 of 2: Probable mannose-6-phosphate isomerase, gene ZK632.4, UniProt P34650, EC 5.3.1.8
  D-mannose 6-phosphate = D-fructose 6-phosphate [RHEA:12356]
  Cofactors: Zn(2+)
  Location: Cytoplasm
  Function: Involved in the synthesis of the GDP-mannose and dolichol-phosphate-mannose required for a number of critical mannosyl transfer reactions.
Step 2 of 2: Probable phosphomannomutase, gene F52B11.2, UniProt Q9XUE6, EC 5.4.2.8
  alpha-D-mannose 1-phosphate = D-mannose 6-phosphate [RHEA:11140]
  Location: Cytoplasm
  Function: Involved in the synthesis of the GDP-mannose and dolichol-phosphate-mannose required for a number of critical mannosyl transfer reactions.

Sub-pathway: GDP-alpha-D-mannose from alpha-D-mannose 1-phosphate (GTP route)
Step 1 of 1: Mannose-1-phosphate guanylyltransferase catalytic subunit beta, gene tag-335, UniProt A3QMC8, EC 2.7.7.13
  alpha-D-mannose 1-phosphate + GTP + H(+) <=> GDP-alpha-D-mannose + diphosphate [RHEA:15229]
  Cofactors: Mg(2+)
  Regulation: Enzyme activity is reduced by incorporation into the GMPPA-GMPPB mannose-1-phosphate guanylyltransferase complex. Allosterically inhibited, when part of the GMPPA-GMPPB complex, by GDP-alpha-D-mannose binding to GMPPA.
  Function: Catalytic subunit of the GMPPA-GMPPB mannose-1-phosphate guanylyltransferase complex (By similarity). Catalyzes the formation of GDP-mannose, an essential precursor of glycan moieties of glycoproteins and glycolipids (By similarity). Can catalyze the reverse reaction in vitro (By similarity). Together with GMPPA regulates GDP-alpha-D-mannose levels (By similarity).
  Evidence for the pathway: by similarity

Pathway: GDP-alpha-D-mannose biosynthesis (nucleotide-sugar biosynthesis) in Caenorhabditis elegans.
